Pathway figure: A model for how MARCH6 affects the cholesterol synthesis pathway
Paper: The E3 Ubiquitin Ligase MARCH6 Degrades Squalene Monooxygenase and Affects 3-Hydroxy-3-Methyl-Glutaryl Coenzyme A Reductase and the Cholesterol Synthesis Pathway. Noam Zelcer, et al. Mol Cell Biol. 2014 Apr;34(7):1262-1270. PMC3993563, F8

Caption: A model for how MARCH6 affects the cholesterol synthesis pathway. MARCH6 appears to degrade SM through a cholesterol-dependent mechanism and to be involved in the basal degradation of HMGCR. The contribution of MARCH6 to sterol-dependent degradation of HMGCR is less clear.
